Slit diaphragm assembly enabled by magi2a and nphs1 Drer
GO-CAM causal activity model. Organism: Danio rerio.

Activities:
1. activity of magi2a [PMID 40563084]
   is causally upstream of or within regulation of glomerular filtration [PMID 40563084]
2. activity of nphs1 [PMID 40563084]
   is causally upstream of or within regulation of glomerular filtration [PMID 40563084]
3. activity of magi2a [PMID 40563084]
   is causally upstream of or within slit diaphragm assembly [PMID 40563084]
4. activity of nphs1 [PMID 40563084]
   is causally upstream of or within slit diaphragm assembly [PMID 40563084]

Gene products: magi2a, nphs1